A biosynthetic gene cluster
Organism: Fusarium sacchari (NCBI taxon 42676)
Biosynthetic class: PKS, Type I
Locus: PV399965.1, positions 1-34104. Evidence linking the locus to the compound: Heterologous expression [doi:10.1021/acschembio.5c00589]
Annotation: completeness unknown, quality questionable.

Assembly line
Module 1 on sacB (PKS modular): ketosynthase - acyltransferase selecting malonyl-CoA - dehydratase - ketoreductase - enoylreductase - carnitine O-acyltransferase - ACP
Module 2 on sacC (PKS modular): ketosynthase - acyltransferase selecting malonyl-CoA - ACP

References: doi:10.1021/acschembio.5c00589

This cluster makes Fusacandin A, Fusacandin B, Fusacandin C, fusacandin D and 5 more (MIBiG BGC0003266).

Compounds
- Fusacandin A: C51H74O21, 1022.4723 Da; SMILES CCCCC/C=C/C=C/C(C/C=C/C=C/C(=O)O[C@@H]1[C@H]([C@@H](O[C@@H]([C@H]1O[C@H]2[C@@H]([C@H]([C@H]([C@H](O2)COC(=O)/C=C/C=C\CCCCC)O)O)O[C@H]3[C@@H]([C@H]([C@H]([C@H](O3)CO)O)O)O)CO)C4=C(C=C(C=C4O)O)CO)O)O; structure evidence: Mass spectrometry [doi:10.1021/acschembio.5c00589]; Other (optical rotation) [doi:10.1021/acschembio.5c00589]; database ids npatlas:NPA007103
- Fusacandin B: C41H60O20, 870.3678 Da; SMILES CCCCC/C=C/C=C/C(C/C=C/C=C/C(=O)O[C@@H]1[C@H]([C@@H](O[C@@H]([C@H]1O[C@H]2[C@@H]([C@H]([C@H]([C@H](O2)CO)O)O)O[C@H]3[C@@H]([C@H]([C@H]([C@H](O3)CO)O)O)O)CO)C4=C(C=C(C=C4O)O)CO)O)O; structure evidence: Mass spectrometry [doi:10.1021/acschembio.5c00589]; database ids npatlas:NPA019661
- Fusacandin C: C51H72O21, 1020.4600 Da; SMILES CCCCC/C=C/C=C/C(C/C=C/C=C/C(=O)O[C@@H]1[C@H]([C@@H](O[C@@H]([C@H]1O[C@H]2[C@@H]([C@H]([C@H]([C@H](O2)COC(=O)/C=C/C=C/C/C=C/CC)O)O)O[C@H]3[C@@H]([C@H]([C@H]([C@H](O3)CO)O)O)O)CO)C4=C(C=C(C=C4O)O)CO)O)O; structure evidence: NMR [doi:10.1021/acschembio.5c00589]
- fusacandin D: C41H60O20, 872.3700 Da; SMILES CCCCC/C=C/C=C/C(O)C/C=C/C=C/C(O[C@@H]1[C@@H](O)[C@H](C2=C(CO)C=C(O)C=C2O)O[C@H](CO)[C@H]1O[C@H]3[C@H](O[C@H]4[C@H](O)[C@@H](O)[C@@H](O)[C@@H](CO)O4)[C@@H](O)[C@@H](O)[C@@H](CO)O3)=O; structure evidence: Mass spectrometry [doi:10.1021/acschembio.5c00589]
- orsellinic acid: C8H8O4, 168.0423 Da; SMILES CC1=CC(=CC(=C1C(=O)O)O)O; structure evidence: NMR [doi:10.1021/acschembio.5c00589]; database ids npatlas:NPA024876
- orcinol: C7H8O2, 124.0500 Da; SMILES CC1=CC(=CC(=C1)O)O; structure evidence: Mass spectrometry [doi:10.1021/acschembio.5c00589]; database ids pubchem:10436
- 3,5dihydroxybenzyl alcohol: C7H8O3, 140.0500 Da; SMILES C1=C(C=C(C=C1O)O)CO; structure evidence: NMR [doi:10.1021/acschembio.5c00589]; database ids pubchem:34661
- aryl glucoside: C13H18O8, 302.1000 Da; SMILES OC1=C([C@H]2[C@H](O)[C@@H](O)[C@H](O)[C@@H](CO)O2)C(CO)=CC(O)=C1; structure evidence: Mass spectrometry [doi:10.1021/acschembio.5c00589]
- aryl glycoside O-ester: C29H40O10, 548.2600 Da; SMILES CCCCC/C=C/C=C/C(O)C/C=C/C=C/C(O[C@@H]1[C@@H](O)[C@H](C2=C(CO)C=C(O)C=C2O)O[C@H](CO)[C@H]1O)=O; structure evidence: Mass spectrometry [doi:10.1021/acschembio.5c00589]